Organism: Vibrio cholerae serotype O1 (strain ATCC 39315 / El Tor Inaba N16961)

Sub-pathway: XMP from xanthine
Step 1 of 1: Xanthine-guanine phosphoribosyltransferase, gene gpt (VC_2277), UniProt Q9KPT5, EC 2.4.2.-, 2.4.2.22
  guanine + 5-phospho-alpha-D-ribose 1-diphosphate => GMP + diphosphate [RHEA:25424]
  xanthine + 5-phospho-alpha-D-ribose 1-diphosphate => XMP + diphosphate [RHEA:10800]
  hypoxanthine + 5-phospho-alpha-D-ribose 1-diphosphate => IMP + diphosphate [RHEA:17973]
  Cofactors: Mg(2+)
  Location: Cell inner membrane; Peripheral membrane protein
  Evidence for the pathway: by sequence model

Pathway: XMP biosynthesis via salvage pathway (purine metabolism) in Vibrio cholerae serotype O1 (strain ATCC 39315 / El Tor Inaba N16961).
